Regulated entity: HDAC9
Type: protein
Organism: Homo sapiens
Identifier: Q9UKV0
Protein name: Histone deacetylase 9

Curated causal relations that act on it:
- 6-(1,3-dioxo-2-benzo[de]isoquinolinyl)-N-hydroxyhexanamide (chemical) down-regulates the activity of HDAC9 by chemical inhibition.
  Evidence (PMID 20139990; in vitro): Collaboratively, we synthesized and assembled a panel of structurally-diverse small-molecule HDACi 1, 2, 7-20 that comprise most of the relevant literature-reported tool compounds and pharmaceutically developed clinical candidates (Supplementary Fig 3). We next conducted a high-throughput, precise profiling of HDACi potency against all Class I and II enzymes, in a miniaturized dose-ranging format (Supplementary Table 1).
- CUDC-101 (chemical) down-regulates the activity of HDAC9 by chemical inhibition.
  Evidence (PMID 20143778; in vitro): By incorporating histone deacetylase (HDAC) inhibitory functionality into the pharmacophore of the epidermal growth factor receptor (EGFR) and human epidermal growth factor receptor 2 (HER2) inhibitors, we synthesized a novel series of compounds with potent, multiacting HDAC, EGFR, and HER2 inhibition and identified 7-(4-(3-ethynylphenylamino)-7-methoxyquinazolin-6-yloxy)-N-hydroxyheptanamide 8 (CUDC-101) as a drug candidate, which is now in clinical development. 8 displays potent in vitro inhibitory activity against HDAC, EGFR, and HER2 with an IC(50) of 4.4, 2.4, and 15.7 nM, respectively.
- N-[4-[(hydroxyamino)-oxomethyl]phenyl]carbamic acid [6-(diethylaminomethyl)-2-naphthalenyl]methyl ester (chemical) down-regulates the activity of HDAC9 by chemical inhibition.
  Evidence (PMID 20139990; in vitro): Collaboratively, we synthesized and assembled a panel of structurally-diverse small-molecule HDACi 1, 2, 7-20 that comprise most of the relevant literature-reported tool compounds and pharmaceutically developed clinical candidates (Supplementary Fig 3). We next conducted a high-throughput, precise profiling of HDACi potency against all Class I and II enzymes, in a miniaturized dose-ranging format (Supplementary Table 1).
- N-hydroxy-3-[4-[[2-hydroxyethyl-[2-(1H-indol-3-yl)ethyl]amino]methyl]phenyl]-2-propenamide (chemical) down-regulates the activity of HDAC9 by chemical inhibition.
  Evidence (PMID 17868033; in vitro): Our findings suggest that hydroxamic acid-derived compounds such as TSA, NVP-LAQ824, panobinostat, ITF2357, vorinostat and belinostat act as potent pan-HDAC isoform inhibitors. A notable observation was the similarity between belinostat and vorinostat in the biochemical isoform assays; both compounds exhibit similar EC50 values in all but the HDAC8 assay.
  Evidence (PMID 20139990; in vitro): Collaboratively, we synthesized and assembled a panel of structurally-diverse small-molecule HDACi 1, 2, 7-20 that comprise most of the relevant literature-reported tool compounds and pharmaceutically developed clinical candidates (Supplementary Fig 3). We next conducted a high-throughput, precise profiling of HDACi potency against all Class I and II enzymes, in a miniaturized dose-ranging format (Supplementary Table 1).
- belinostat (chemical) down-regulates the activity of HDAC9 by chemical inhibition.
  Evidence (PMID 20139990; in vitro): Collaboratively, we synthesized and assembled a panel of structurally-diverse small-molecule HDACi 1, 2, 7-20 that comprise most of the relevant literature-reported tool compounds and pharmaceutically developed clinical candidates (Supplementary Fig 3). We next conducted a high-throughput, precise profiling of HDACi potency against all Class I and II enzymes, in a miniaturized dose-ranging format (Supplementary Table 1).
  Evidence (PMID 17868033; in vitro): Our findings suggest that hydroxamic acid-derived compounds such as TSA, NVP-LAQ824, panobinostat, ITF2357, vorinostat and belinostat act as potent pan-HDAC isoform inhibitors. A notable observation was the similarity between belinostat and vorinostat in the biochemical isoform assays; both compounds exhibit similar EC50 values in all but the HDAC8 assay.
- entinostat (chemical) down-regulates the activity of HDAC9 by chemical inhibition.
  Evidence (PMID 17868033; in vitro): Our findings suggest that hydroxamic acid-derived compounds such as TSA, NVP-LAQ824, panobinostat, ITF2357, vorinostat and belinostat act as potent pan-HDAC isoform inhibitors. A notable observation was the similarity between belinostat and vorinostat in the biochemical isoform assays; both compounds exhibit similar EC50 values in all but the HDAC8 assay.
- panobinostat (chemical) down-regulates the activity of HDAC9 by chemical inhibition.
  Evidence (PMID 17868033; in vitro): Our findings suggest that hydroxamic acid-derived compounds such as TSA, NVP-LAQ824, panobinostat, ITF2357, vorinostat and belinostat act as potent pan-HDAC isoform inhibitors. A notable observation was the similarity between belinostat and vorinostat in the biochemical isoform assays; both compounds exhibit similar EC50 values in all but the HDAC8 assay.
- romidepsin (chemical) down-regulates the activity of HDAC9 by chemical inhibition.
  Evidence (PMID 20139990; in vitro): Collaboratively, we synthesized and assembled a panel of structurally-diverse small-molecule HDACi 1, 2, 7-20 that comprise most of the relevant literature-reported tool compounds and pharmaceutically developed clinical candidates (Supplementary Fig 3). We next conducted a high-throughput, precise profiling of HDACi potency against all Class I and II enzymes, in a miniaturized dose-ranging format (Supplementary Table 1).
- trichostatin A (chemical) down-regulates the activity of HDAC9 by chemical inhibition.
  Evidence (PMID 17868033; in vitro): Our findings suggest that hydroxamic acid-derived compounds such as TSA, NVP-LAQ824, panobinostat, ITF2357, vorinostat and belinostat act as potent pan-HDAC isoform inhibitors. A notable observation was the similarity between belinostat and vorinostat in the biochemical isoform assays; both compounds exhibit similar EC50 values in all but the HDAC8 assay.
  Evidence (PMID 20139990; in vitro): Collaboratively, we synthesized and assembled a panel of structurally-diverse small-molecule HDACi 1, 2, 7-20 that comprise most of the relevant literature-reported tool compounds and pharmaceutically developed clinical candidates (Supplementary Fig 3). We next conducted a high-throughput, precise profiling of HDACi potency against all Class I and II enzymes, in a miniaturized dose-ranging format (Supplementary Table 1).
- vorinostat (chemical) down-regulates the activity of HDAC9 by chemical inhibition.
  Evidence (PMID 17868033; in vitro): Our findings suggest that hydroxamic acid-derived compounds such as TSA, NVP-LAQ824, panobinostat, ITF2357, vorinostat and belinostat act as potent pan-HDAC isoform inhibitors. A notable observation was the similarity between belinostat and vorinostat in the biochemical isoform assays; both compounds exhibit similar EC50 values in all but the HDAC8 assay.
- AURKB (Aurora kinase B) down-regulates HDAC9 by phosphorylation at Ser239 (QKVAERRsSPLLRRK).
  Evidence (PMID 22865920; Homo sapiens): We define the precise site of aurb-mediated phosphorylation as a conserved serine within the nuclear localization signals of hdac4, hdac5, and hdac9 at ser265, ser278, and ser242, respectivelyduring mitosis, aurb-mediated phosphorylation may localize class iia hdacs to a phosphorylation gradient at the spindle midzone, permitting temporal and spatial regulatory mechanisms altering hdac protein interactions
- DYRK1B (Dual specificity tyrosine-phosphorylation-regulated kinase 1B) down-regulates HDAC9 by phosphorylation at Ser240 (KVAERRSsPLLRRKD).
  Evidence (PMID 15546868; Mus musculus, C2C12 cell, myoblast, muscle, skeletal muscle): Mirk activated mef2 not through direct phosphorylation of mef2 but by phosphorylation of its inhibitors, the class ii histone deacetylases (hdacs). Mef2 is sequestered by class ii hdacs such as hdac5 and mef2-interacting transcriptional repressor (mitr). Mirk antagonized the inhibition of mef2c by mitr, whereas kinase-inactive mirk was ineffective. Mirk phosphorylates class ii hdacs at a conserved site within the nuclear localization region, reducing their nuclear accumulation in a dose-dependent and kinase-dependent manner